Reaction: H2O + Phosphatidylcholine <-> Fatty acid + 1-Acyl-sn-glycero-3-phosphocholine (SABIO-RK)